Organism: Homo sapiens

Ligands in cell-cell communication lists:
- IGF1 (Insulin-like growth factor 1): listed by Baccin 2019 (via LIANA), CellCall (via LIANA), CellChatDB (via LIANA), CellChatDB v2, CellPhoneDB (via LIANA), CellPhoneDB v5, CellTalkDB, Cellinker (via LIANA), ConnectomeDB2025, EMBRACE (via LIANA), Guide to Pharmacology (via LIANA), HPMR (via LIANA), ICELLNET v2, Kirouac 2010 (via LIANA), LIANA consensus, LRdb, NicheNet v1, NicheNet v2, OmniPath ligrecextra, Pavlicev 2017, Qiao 2014, Ramilowski 2015, Raredon 2019, connectomeDB2020, iTALK; IGF signalling; secreted signaling; Signaling by Insulin-like growth factor; ligand-receptor; Growth factor; secreted ligand; literature supported; stimulation; growth factor; IGF; PMID 14604834, 2877871, 1852007, 21645859, 12067807, 8452530, 23675206, 21071413, 26027733, 21798082, 29483580, 32849999, 8408032, 19029956, 35660159, 19258508, 23331499, 11287679
- IGF2 (Insulin-like growth factor 2): listed by Baccin 2019 (via LIANA), CellCall (via LIANA), CellChatDB (via LIANA), CellChatDB v2, CellPhoneDB (via LIANA), CellPhoneDB v5, CellTalkDB, Cellinker (via LIANA), ConnectomeDB2025, EMBRACE (via LIANA), Guide to Pharmacology (via LIANA), ICELLNET v2, LIANA consensus, LRdb, NicheNet v1, NicheNet v2, OmniPath ligrecextra, Pavlicev 2017, Qiao 2014, Ramilowski 2015, connectomeDB2020, iTALK; IGF signalling; secreted signaling; Signaling by Insulin-like growth factor; ligand-receptor; Growth factor; secreted ligand; literature supported; stimulation; growth factor; PMID 14604834, 27102148, 9972281, 35304516, 20980691, 33961781, 11867533, 22810696, 30231881, 32459985, 23331499
- INS (Insulin): listed by Baccin 2019 (via LIANA), CellCall (via LIANA), CellTalkDB, Cellinker (via LIANA), ConnectomeDB2025, ICELLNET v2, LIANA consensus, LRdb, NicheNet v1, NicheNet v2, OmniPath ligrecextra, Qiao 2014, Ramilowski 2015, connectomeDB2020, iTALK; Growth factor; secreted ligand; literature supported; predicted; stimulation; PMID 1851182, 32275863, 23331499, 18988627
- GPC3 (Glypican-3): listed by Baccin 2019 (via LIANA), CellTalkDB, Cellinker (via LIANA), ConnectomeDB2025, EMBRACE (via LIANA), LIANA consensus, LRdb, NicheNet v2, OmniPath ligrecextra, Ramilowski 2015, connectomeDB2020, iTALK; plasma membrane ligand; literature supported; PMID 18413366
- CDH1 (Cadherin-1): listed by Baccin 2019 (via LIANA), CellTalkDB, EMBRACE (via LIANA), LIANA consensus, LRdb, NicheNet v2, OmniPath ligrecextra, Ramilowski 2015, connectomeDB2020, iTALK; plasma membrane ligand; literature supported; PMID 22479204
- CAMP (Cathelicidin antimicrobial peptide): listed by CellTalkDB, EMBRACE (via LIANA), LIANA consensus, LRdb, NicheNet v1, NicheNet v2, OmniPath ligrecextra, Ramilowski 2015, iTALK; putative; predicted; PMID 32196115, 21685939
- GNAI2 (Guanine nucleotide-binding protein G(i) subunit alpha-2): listed by CellTalkDB, EMBRACE (via LIANA), LIANA consensus, LRdb, OmniPath ligrecextra, Ramilowski 2015, connectomeDB2020, iTALK; plasma membrane ligand; literature supported; PMID 11120746
- KL (Klotho): listed by NicheNet v1, NicheNet v2, Qiao 2014; predicted
- DCN (Decorin): listed by Cellinker (via LIANA), NicheNet v2
- APP (Amyloid-beta precursor protein): listed by NicheNet v1; predicted
- CDH3 (Cadherin-3): listed by NicheNet v1; predicted
- IGFBP7 (Insulin-like growth factor-binding protein 7): listed by ConnectomeDB2025; PMID 23250396
- ITGB1 (Integrin beta-1): listed by NicheNet v1; predicted
- MET (Hepatocyte growth factor receptor): listed by Cellinker (via LIANA)
- NAMPT (Nicotinamide phosphoribosyltransferase): listed by NicheNet v1; predicted
- WISP2: listed by NicheNet v1; predicted
- insulin-like growth factor 1 (IGF1): listed by Kirouac 2010

Receptor: IGF1R
Protein name: Insulin-like growth factor 1 receptor